CLDN4
Organism: Homo sapiens
Protein name: Claudin-4

Ligands in cell-cell communication lists:
1. SHBG (Sex hormone-binding globulin): listed by Baccin 2019 (via LIANA), CellTalkDB, EMBRACE (via LIANA), LIANA consensus, LRdb, NicheNet v2, OmniPath ligrecextra, Ramilowski 2015, iTALK; literature supported; PMID 15862967
2. MPDZ (Multiple PDZ domain protein): listed by Cellinker (via LIANA), NicheNet v2
3. EFNA2 (Ephrin-A2): listed by Cellinker (via LIANA)
4. TJP1 (Tight junction protein 1): listed by Cellinker (via LIANA)
5. TJP2 (Tight junction protein 2): listed by Cellinker (via LIANA)
6. TJP3 (Tight junction protein ZO-3): listed by Cellinker (via LIANA)